Pathway figure: Biochemical genesis of enzymatic and non-enzymatic post-translational modifications
Paper: Biochemical genesis of enzymatic and non-enzymatic post-translational modifications. Erin Q. Jennings, et al. Mol Aspects Med. ;86:101053-101053. PMC9126990, F1
Candidate Homo sapiens genes, from OCR of the figure and alias matching: GPI, ASL, TKT, CBS, MTHFR, SON, ACLY, FAS, HADH, EHHADH, GLS

Caption: Metabolic precursors for e- and nPTMs. Precursors for ePTMs are highlighted in red. Precursors for nPTMs are highlighted in blue. Precursors for both enzymatic and non-enzymatic PTMs are highlighted in purple. Glyoxalase Cycle: GLO1, glyoxalase 1; GLO2 glyoxalase 2; GSSG, oxidized glutathione. Glycolysis: HK, hexokinase; GPI, glucose-6-phosphate isomerase; PFK, phosphofructokinase; ALDOA/B/C, aldolase A/B/C; TPI, triosephosphate isomerase; GAPDH, glyceraldehyde 3-phosphate dehydrogenase; PGK1, phosphoglycerate kinase 1; PGM, phosphoglycerate mutase; ENO, enolase; PKM, pyruvate kinase M1/2; LDH, lactate dehydrogenase. Pentose Phosphate Pathway: G6PD, glucose-6-phosphate dehydrogenase; RGN, gluconolactonase; PGD, 6-phosphogluconate dehydrogenase; RPIA, ribose-5-phosphate isomerase; RPE, ribulose-phosphate 3-epimerase; TKT, transketolase; TALDO, transaldolase. One Carbon Metabolism: SHMT, serine hydroxymethyltransferase; MTHFR, methylenetetrahydrofolate reductase; MS, methionine synthase; CBS, cystathionine β-synthase; CSE, cystathionine γ-lyase; SAHH, S-adenosylhomocysteine hydrolase; MAT, methionine adenosyltransferase; THF, tetrahydrofolate; SAM, S-adenosyl methionine; SAH, S-adenosylhomocysteine. TCA Cycle: TCA Cycle, tricarboxylic acid cycle; PC, pyruvate carboxylase; PDH, pyruvate dehydrogenase; CS, citrate synthase; ACLY, ATP citrate lyase; ACO, aconitase; IRG1, immune-responsive gene 1; IDH, isocitrate dehydrogenase; α-KDGH, α-ketoglutarate dehydrogenase; SCS, succinyl coenzyme A synthetase; SDH, succinate dehydrogenase; FH, fumarase; MDH, malate dehydrogenase. Urea Cycle: AST, aspartate aminotransferase; ASS, arginosuccinate synthase; ASL, argininosuccinate lyase; ARG1, arginase-1; OTC, ornithine transcarbamylase; CPS, carbamoyl phosphate synthetase; GDH, glutamate dehydrogenase. Fatty Acid Metabolism: ACAT, acyl-coenzyme A: cholesterol acyltransferases; ACAD, acyl-CoA dehydrogenase; EHHADH, L-bifunctional enzyme; ECH, enoyl-CoA hydratase; β-HADH, β-hydroxyacyl-CoA dehydrogenase; ACC, acetyl-CoA carboxylase; FAS, fatty acid synthase; ACS, acetyl-CoA synthetase; PCC, propionyl-CoA carboxylase; MCM, methylmalonyl-CoA mutase. Ketogenesis: HMGCS, hydroxymethylglutaryl CoA synthase; BDH1, β-hydroxybutyrate dehydrogenase; HMG-CoA, hydroxymethylglutaryl-CoA. Amino Acid Catabolism: GCDH, glutaryl-CoA dehydrogenase; CDYL, chromodomain Y-like protein; mThiolase, mitochondrial thiolase; BCAT, branched-chain amino acid aminotransferase; BCKD, branched-chain keto α-acid dehydrogenase; HADH, hydroxyacyl-CoA dehydrogenase; HIBADH, β-hydroxyisobutyrate dehydrogenase; MMSDH, methylmalonate-semialdehyde dehydrogenase; GLS, glutaminase; GDH, glutamate dehydrogenase.
